Ortholog: polyketide synthase
KEGG ortholog K21792
Symbol: redL

[Reactions catalysed]
- Dodecanoic acid + Malonyl-CoA + Glycine <=> 4-Keto-2-undecylpyrroline + 2 H2O + 2 CO2 + CoA (R11664)

[Pathways]
- Prodigiosin biosynthesis (map00333)
- Metabolic pathways (map01100)
- Biosynthesis of secondary metabolites (map01110)

[Modules]
- Undecylprodigiosin biosynthesis, L-proline => undecylprodigiosin (M00838)

[Cross-references]
- COG: COG3321 COG0318 COG0236

[References]
- Williamson NR et al. Biosynthesis of the red antibiotic, prodigiosin, in Serratia: identification of a novel 2-methyl-3-n-amyl-pyrrole (MAP) assembly pathway, definition of the terminal condensing enzyme, and implications for undecylprodigiosin biosynthesis in Streptomyces. Mol Microbiol 56:971-89 (2005) doi:10.1111/j.1365-2958.2005.04602.x
